Reaction: ferruginol (MNXM53319) + [Reduced NADPH---hemoprotein reductase] (MNXM728239) + O2 (MNXM735438) = [Oxidized NADPH---hemoprotein reductase] (MNXM729103) + 11-hydroxyferruginol (MNXM745645) + H2O (WATER)
Not balanced or not checked.

The same reaction in each source database:
- KEGG: Ferruginol + [Reduced NADPH---hemoprotein reductase] + Oxygen <=> 11-Hydroxyferruginol + [Oxidized NADPH---hemoprotein reductase] + H2O

Names: ferruginol,[reduced NADPH---hemoprotein reductase]:oxygen oxidoreductase (11-hydroxyferruginol forming); ferruginol monooxygenase
EC numbers: 1.14.14.60 (ferruginol monooxygenase)
Source identifiers: KEGG R11951
MetaNetX MNXR163557
